Amyloid precursor protein (APP) processing pathways and its modulation by different nutrients
Modulating Effect of Diet on Alzheimer’s Disease. Paloma Fernández-Sanz, et al. Diseases. 2019 Mar;7(1):12. PMC6473547, Figure 1

Amyloid precursor protein (APP) processing pathways and its modulation by different nutrients. The non-amyloidogenic pathway (A) occurs upon sequential cleavage by α- and γ-secretases (non-pathological situation) or by α- and β-secretases (pathological situation), while the amyloidogenic route (B) occurs when cleavage is carried out sequentially by β- and γ-secretases. Letters α, β, and γ represent each secretase. APP: amyloid precursor protein. sAPPα: soluble α-APP. sAPPβ: soluble β-APP. Nutrients that are proposed to interfere with APP processing are shown in the legend. Green arrows represent activation. Red truncated arrows show inhibition.
